Drug group: Laninamivir
KEGG drug group DG01201

Class
- Antiviral
- DG03029  Anti-influenza virus agent
- DG02842  Neuraminidase inhibitor

Members
- D09410  Laninamivir (INN)
- D09547  Laninamivir octanoate hydrate (JAN)  <JP>

Comment
- ATC code: J05AH04
